# CDP-paratose 2-epimerase
KEGG ortholog K12454
Symbol: rfbE
EC: 5.1.3.10

[Reactions catalysed]
- CDP-3,6-dideoxy-D-glucose <=> CDP-3,6-dideoxy-D-mannose (R04266)

[Pathways]
- O-Antigen nucleotide sugar biosynthesis (map00541)
- Metabolic pathways (map01100)
- Biosynthesis of nucleotide sugars (map01250)

[Modules]
- CDP-Tyv biosynthesis, Glc-1P => CDP-Par => CDP-Tyv (M01029)

[Functional classification]
- Enzymes > 5. Isomerases > 5.1  Racemases and epimerases > 5.1.3  Acting on carbohydrates and derivatives > 5.1.3.10  CDP-paratose 2-epimerase

[Cross-references]
- GO: 0047732

[References]
- Verma N and Reeves P. Identification and sequence of rfbS and rfbE, which determine antigenic specificity of group A and group D salmonellae. J Bacteriol 171:5694-701 (1989) PMID:2793833
